UNG: innate immunity interactions
Curated in InnateDB. Organism: Homo sapiens.

- APP interacts with UNG (physical association). protein array, PMID 21832049